Organism: Lactobacillus acidophilus NCFM
Source: RegPrecise 3
Regulator type: RNA regulatory element
Size: 1 genes in 1 operons
Method: comparative genomics reconstruction; positions are relative to the first gene's start codon

Regulated operons:
- thrS. Element: ATTGAAATTAATTAA... at -240 (score 36.9). Genes: thrS (LBA1543): Threonyl-tRNA synthetase (EC 6.1.1.3).

Regulon: T-box(Thr) regulon
Biological process: Amino acid metabolism
Effector: Thr-tRNA
Regulator family: RF00230
Regulog: T-box(Thr) - Lactobacillaceae
